Globoside (cpd02088) in ModelSEED biochemistry

formula C45H79N2O23R, charge 0, mass 1032.0; SMILES *C(=O)N[C@@H](CO[C@@H]1O[C@H](CO)[C@@H](O[C@@H]2O[C@H](CO)[C@H](O[C@H]3O[C@H](CO)[C@H](O)[C@H](O[C@@H]4O[C@H](CO)[C@H](O)[C@H](O)[C@H]4NC(C)=O)[C@H]3O)[C@H](O)[C@H]2O)[C@H](O)[C@H]1O)[C@H](O)/C=C/CCCCCCCCCCCCC

Synonyms: (Gal)2 (GalNAc)1 (Glc)1 (Cer)1; CTH/Gb4; GalNAc-1->3-Gal-1->4-Gal-1->4-Glc-Cer; GalNAcbeta1-3-Galalpha1-4Galbeta1-4Glcbeta1-1Cer; Gb4 Globoside; Gb4 Globotetraosyl ceramide; Gb4Cer; GbOse4Cer

KEGG C03272, G00094; MetaCyc N-ACETYL-D-GALACTOSAMINYL-13-D-GALACT; ChEBI 18259

Formed in:
- N-Acetyl-D-chondrosamine + Trihexosylceramide <=> H2O + Globoside (rxn02922, EC 3.2.1.52)
- UDP-N-acetyl-D-galactosamine + Trihexosylceramide <=> UDP + H+ + Globoside (rxn03905, EC 2.4.1.79)
- Trihexosylceramide + N-Acetyl-beta-D-galactosamine <=> H2O + Globoside (rxn15451, EC 3.2.1.52)
- UDP-N-acetyl-D-galactosamine + Globotriaosylceramide <=> UDP + Globoside (rxn39560)
- H2O + IV3GalNAca-Gb4Cer <=> N-Acetyl-D-chondrosamine + Globoside (rxn39563)
- Trihexosylceramide + UDP-GalNAc <=> UDP + H+ + Globoside (rxn44647, EC 2.4.1.79)
Consumed in:
- UDP-N-acetyl-D-galactosamine + Globoside <=> UDP + H+ + Forssman hapten (rxn02920, EC 2.4.1.88)
- N-Acetyl-D-chondrosamine + Globoside <=> H2O + Forssman hapten (rxn02921, EC 3.2.1.49)
- Globoside + N-Acetyl-beta-D-galactosamine <=> H2O + Forssman hapten (rxn15450, EC 3.2.1.49)
- H2O + Globoside <=> N-Acetyl-D-chondrosamine + Globotriaosylceramide (rxn31484)
- UDP-galactose + Globoside <=> UDP + Galactosylgloboside (rxn39561)
- UDP-N-acetyl-D-galactosamine + Globoside <=> UDP + IV3GalNAca-Gb4Cer (rxn39562)
- Globoside + UDP-GalNAc <=> UDP + H+ + Forssman hapten (rxn42491, EC 2.4.1.88)
- Globoside + UDP-D-galactopyranose <=> UDP + H+ + SSEA3 (rxn47794)
- Globoside + UDP-GalNAc <=> UDP + H+ + globoside Forssman (d18:1(4E)) (rxn49461)
- Globoside + UDP-D-galactopyranose <=> UDP + H+ + Galactosylgloboside (rxn51471)
- Globoside + UDP-D-galactopyranose <=> UDP + H+ + globoside NOR1 (d18:1(4E)) (rxn52590)